CCDC88A: innate immunity interactions
Curated in InnateDB. Organism: Homo sapiens.

- CCDC88A interacts with AKT1 (physical association). two hybrid, PMID 16139227; affinity chromatography technology, PMID 15753085
- CCDC88A interacts with GNAI3 (physical association). anti bait coimmunoprecipitation, epithelial cell, cervical cancer cell line, PMID 21209316